# CXCR4-GNAI2-GNB1-IGF1R complex

Organism: Homo sapiens
Source: CORUM
Cell line: highly metastatic MDA-MB-231, non-metastatic MCF-7 breast cancer cells
Purification: anti bait coimmunoprecipitation
Reference: PMID 16172123

The results show the existence of a constitutive complex between IGF-1R, CXCR4, Gialpha2, and Gbeta.Both Gialpha2 and Gbeta are associated with the complex in both cell lines; however, activation of the complex, as determined by release of Gialpha2 and Gbeta from CXCR4, only occurs in MDA-MB-231 cells. Transactivation of the chemokine receptor CXCR4 by the growth factor insulin-like growth factor (IGF)-1 is required for IGF-1-induced cell migration in metastatic MDA-MB-231 cells (PMID: 16172123). IGF1R is post-translationally cleaved into an alpha and a beta chain, the insulin-like growth factor receptor is a tetramer of two alpha and two beta chains.

Subunits (4):
- CXCR4 (C-X-C motif chemokine receptor 4): C-X-C chemokine receptor type 4
- GNAI2 (G protein subunit alpha i2): Guanine nucleotide-binding protein G(i) subunit alpha-2
- GNB1 (G protein subunit beta 1): Guanine nucleotide-binding protein G(I)/G(S)/G(T) subunit beta-1
- IGF1R (insulin like growth factor 1 receptor): Insulin-like growth factor 1 receptor; 2 copies

Synonyms: IGF1R-CXCR4-GNAI2-GNB1 complex
Functions: G protein-coupled receptor signaling pathway; cell migration; chemokine-mediated signaling pathway
Disease: CXCR4 seems to play an important role in cancer (PMID: 16172123).
